Organism: Moorella thermoacetica (strain ATCC 39073 / JCM 9320)

Member: S-adenosylmethionine:tRNA ribosyltransferase-isomerase, gene queA (Moth_1695), UniProt Q2RHU2, EC 2.4.99.17
  7-aminomethyl-7-carbaguanosine(34) in tRNA + S-adenosyl-L-methionine = epoxyqueuosine(34) in tRNA + adenine + L-methionine + 2 H(+) [RHEA:32155]
  Location: Cytoplasm
  Evidence for the pathway: by sequence model
Member: Queuine tRNA-ribosyltransferase, gene tgt (Moth_1694), UniProt Q2RHU3, EC 2.4.2.29
  7-aminomethyl-7-carbaguanine + guanosine(34) in tRNA = 7-aminomethyl-7-carbaguanosine(34) in tRNA + guanine [RHEA:24104]
  Cofactors: Zn(2+)
  Evidence for the pathway: by sequence model

Pathway: tRNA-queuosine biosynthesis (trna modification) in Moorella thermoacetica (strain ATCC 39073 / JCM 9320).
